A simplified representation of the HIPPO pathway
Beyond the cardiomyocyte: consideration of HIPPO pathway cell type specificity. Dominic P. Del Re. Circ Res. 2018 Jun 22;123(1):30-32. PMC6053276, F1

A simplified representation of the HIPPO pathway. Upon pathway activation, the core kinases MST1/2 facilitate canonical signaling through phosphorylation and activation of LATS1/2, and the subsequent phosphorylation and inhibition of the transcriptional cofactors, YAP and TAZ. MST1 can also directly phosphorylate BCL-XL, leading to apoptosis, and Beclin1, which attenuates autophagy in cardiomyocytes.

Automatic matches of the figure's words to Homo sapiens gene names (unchecked): NF2, SAV1, MST1, LATS1, LATS2
